Pathway figure: Nonsteroidal Anti-Inflammatory Drugs as PPARG Agonists Can Induce PRODH/POX-Dependent Apoptosis in Breast Cancer Cells: New Alternative Pathway in NSAID-Induced Apoptosis
Paper: Nonsteroidal Anti-Inflammatory Drugs as PPARγ Agonists Can Induce PRODH/POX-Dependent Apoptosis in Breast Cancer Cells: New Alternative Pathway in NSAID-Induced Apoptosis. Adam Kazberuk, et al. Int J Mol Sci. 2022 Feb;23(3):1510. PMC8835909, F14

Caption: The mechanism of PRODH/POX-dependent apoptosis induced by NSAIDs as PPARγ agonists. Created with BioRender.com, access on 29 December 2021.
